# Bruton agammaglobulinemia tyrosine kinase (gene BTK, UniProt Q3ZC95, BMDBP01166)

Organism: Bos taurus
Type: enzyme
General function: Involved in ATP binding

## Associated metabolites
ADP